Organism: Homo sapiens

Regulation collected from pathway and interaction resources:
1. CDK1 (Cyclin-dependent kinase 1) acts on [this gene product] [PhosphoSite, REACH, Sparser; PMID 28575661]
2. MRE11+NBN+RAD50 complex activates [this gene product] [SPIKE; PMID 19270065]
3. PLK1 (Serine/threonine-protein kinase PLK1) acts on [this gene product] [HPRD, PhosphoPoint, SPIKE; PMID 16169070]
4. Phosphorylation at Ser727 by CDK1 [PhosphoSite, REACH, Sparser; PMID 28575661]
5. Binding partners, no direction known: ALDH7A1 [HPRD, SPIKE; PMID 16169070]; CREB1 [HPRD, SPIKE; PMID 16169070]; CUX1 [HPRD, SPIKE; PMID 16169070]; CUX1 [HPRD, SPIKE; PMID 16169070]; DDX42 [HPRD, SPIKE; PMID 16169070]; EEF1G [HPRD, SPIKE; PMID 16169070]; ITGB3BP [HPRD, SPIKE; PMID 16169070]; MAPK8IP1 [HPRD, SPIKE; PMID 16169070]; MTSS1 [HPRD, SPIKE; PMID 16169070]; PCNA [ELM, HINT; PMID 30655288, 18562274, 32900933]; POLR2A [BioGRID, DIP, HINT, IntAct, Lit-BM-17; PMID 21402780, 27502483, 18562274, 23748380, 20705653, 19270065]; [this gene product] [DIP, HINT; PMID 23748380, 28100692]; STAMBP [HPRD, SPIKE; PMID 16169070]; TIMP1 [HPRD, SPIKE; PMID 16169070]

Intercellular roles and location: intracellular, transmembrane

Target: RECQL5
Identifier: O94762
Protein name: ATP-dependent DNA helicase Q5